FXIIa, PKa activate coagulation factors

Organism: Homo sapiens
Source: Reactome R-HSA-9935598

Activated factor FXII (FXIIa) promotes fibrin clot formation by converting FXI to FXIa (Cheng Q et al., 2010), while plasma kallikrein directly binds and activates FIX (Kearney KJ et al., 2021), thereby facilitating crosstalk between coagulation and inflammation. Despite this, both FXII and plasma kallikrein are non-essential for normal hemostatic pathway, as individuals deficient in FXII or prekallikrein do not exhibit bleeding disorders (Kokoye Y et al., 2016). At the same time, studies using animal disease models suggest that these factors may contribute to thrombotic events under pathological conditions (Revenko AS et al., 2011; Matafonov A et al., 2014; reviewed by Schmaier A, 2016). Deficiencies of FXII, prekallikrein (PK), high molecular weight kininogen (HK), and the bradykinin B2 receptor are associated with prolonged thrombin generation times in murine models of arterial and venous thrombosis (Pauer HU et al., 2004, Stavrou EV et al., 2015, Merkulov S et al., 2008, Shariat-Madar Z et al., 2006; Fang C et al., 2013). Alternatively, FXI null mice exhibit a bleeding phenotype, whereas prolylcarboxypeptidase- and C1 inhibitor-deficient mice display a prothrombotic phenotype (Gailani D et al., Adams GA et al., 2011; Grover S et al., 2023). Large population studies indicate that FXII deficiency protects against venous thrombosis, whereas C1 inhibitor deficiency is associated with increased thrombotic risk (Haj AK et al., 2025; Rodriguez Espada A et al., 2026).
PMID: 26950760, 21821705, 15351846, 21297000, 11171549, 33397811, 23386129, 40890099, 41026970, 25339356, 36701760, 18000168, 26565070, 20634381, 24408325, 16514058

Part of: Regulation of clotting cascade

Steps in order:

(1) FXI + kininogen -> FXI:kininogen
Equation: factor XI + KNG1(19-644) => FXI:KNG1
Location: extracellular region
Coagulation factor XI circulates in plasma mostly as a non covalent complex with high molecular weight kininogen (HK), encoded by the KNG1 gene (depicted here as KNG1(19–644)). HK anchors FXI to surfaces, facilitating its activation by factor FXIIa (Renné T et al., 2002; Bar Barroeta A et al., 2022; Singh PK et al., 2022; Li C et al., 2023; Mohammed BM et al., 2024). The FXI:HK complex formation is mediated by domain 6 (D6) of KNG1(19 644) and the apple 2 (A2) and A3 domains of FXI (Singh PK et al., 2022; Bar Barroeta A et al., 2022; Li C et al., 2023; Mohammed BM et al., 2024). While the interaction between FXI and HK (19 644) is not essential for hemostasis, it contributes to contact activation induced, FXII mediated clotting both in vitro and in vivo (Mohammed BM et al., 2024). HK on cells (endothelial cells, platelets) serves as a binding site, putative receptor for FXI (Shariat-Madar Z et al., 1998). FXI binding to endothelial cells with HK is zinc ion dependent; FXI will bind endothelial cells in the absence of HK, but to a much lesser extent.
Where:
  factor XI = complex of 2 factor XI monomer (F11)
  FXI:KNG1 = complex of factor XI, KNG1(19-644)
PMID: 35815349, 9226169, 11307829, 37813198, 12944405, 37068593, 11733491, 36254255
Followed by: step 2

(2) FXI:kininogen binds GPIb:IX:V
Equation: GPIb-IX-V [plasma membrane] + FXI:KNG1 [extracellular region] => FXI:KNG1:GPIb:IX:V [plasma membrane]
Coagulation factor XI circulates in plasma predominantly as a non-covalent complex with high molecular weight kininogen (HK), encoded by the KNG1 gene (depicted here as KNG1(19-644)). HK anchors FXI to surfaces, facilitating its activation by factor FXIIa (Renné T et al., 2002; Li C et al., 2023; Mohammed BM et al., 2024). Both FXI and HK were shown to interact with the platelet glycoprotein GPIb:IX:V complex in a Zn²⁺-dependent manner (Joseph K et al., 1999; Chavakis T et al., 2003; Baglia FA et al., 2004; reviewed by Pathak M et al., 2018). Since the majority of FXI circulates bound to HK, it may also localize to endothelial cell membranes via HK interactions with cytokeratin 1 (CK1), urokinase plasminogen activator receptor (uPAR), and gC1qR (Mahdi F et al., 2003).
Where:
  GPIb-IX-V = complex of 2 GPIb, GP5, 2 GP9
  GPIb = complex of 2 GP1BB, GP1BA
  FXI:KNG1:GPIb:IX:V = complex of GPIb-IX-V, KNG1(19-644), factor XI
PMID: 29619369, 37813198, 10501658, 12944405, 15317813, 37068593, 12952972, 11733491
Followed by: step 3

(3) factor XI:kininogen:GPIb:IX:V complex -> factor XIa:kininogen:GPIb:IX:V complex (XIIa catalyst)
Equation: FXI:KNG1:GPIb:IX:V => FXIa:KNG1:GPIb:IX:V
Location: plasma membrane
Catalysed by: FXIIa [extracellular region], serine-type endopeptidase activity (EC 3.4.21.-)
Coagulation factor XI (FXI), bound to the cell surface, is converted to activated factor XI (FXIa). Chemically, this reaction involves the cleavage of a single peptide bond in each subunit of the factor XI homodimer; intra- and inter-chain disulfide bonds hold the resulting four polypeptides together (Bouma BN and Griffin JH 1977; Kurachi K and Davie EW 1977; McMullen BA et al. 1991). In the body, this reaction occurs on the surfaces of activated platelets, where factor IX (FIX) binds to the glycoprotein GPIb:IX:V receptor complex (Greengard JS et al. 1986; Baird TR and Walsh PN 2002; Baglia FA et al., 2004; Reitsma SE et al. 2021). FXI bound to high-molecular-weight kininogen (HK) can also bind to platelets via gC1qR or cytokeratin 1 (CK1), as has been shown for endothelial cells (Mahdi F et al., 2003). When this reaction occurs as a step in the contact activation pathway, it is catalyzed by activated factor XIIa (Kurachi K and Davie EW 1977; Cheng Q et al., 2010), which is generated either through proteolytic cleavage by plasma kallikrein on endothelial cell surfaces (Schmaier AH, 2004) or via FXII autoactivation upon binding of FXII to polyanionic surfaces, including platelet-released polyphosphates (Müller F et al., 2009; Engel R et al., 2014).
Where:
  FXIa:KNG1:GPIb:IX:V = complex of GPIb-IX-V, KNG1(19-644), factor XIa
  factor XIa = complex of 2 F11, 2 F11(388-625)
  FXIIa = complex of F12(373-615), F12
PMID: 3017409, 14691562, 12167623, 893417, 25039405, 20634381, 588558, 12944405, 15317813, 33471623, 20005807, 1998667
Follows, from another pathway: factor XII -> factor XIIa (autocatalysis on polyanionic molecules) (in FXIIa activates plasma kallikrein-kinin system); FXII activation (in FXIIa activates plasma kallikrein-kinin system); KLKB1:KNG1:(C1QBP,C1QBP:KRT1, PLAUR:KRT1):FXII -> FXIIa + KLKB1:KNG1:(C1QBP, C1QBP:KRT1, PLAUR:KRT1) (in FXIIa activates plasma kallikrein-kinin system); kallikrein:KNG1:(C1QBP,C1QBP:KRT1, PLAUR:KRT1):FXII -> FXIIa + kallikrein:KNG1:(C1QBP, C1QBP:KRT1, PLAUR:KRT1) (in FXIIa activates plasma kallikrein-kinin system)
Followed by: step 5

(4) factor XI:platelet glycoprotein (GP) Ib:IX:V complex -> factor XIa:platelet glycoprotein (GP) Ib:IX:V complex (XIIa catalyst)
Equation: factor XI:GPIb-IX-V complex => factor XIa:GPIb:GPIX:GPV complex
Location: plasma membrane
Catalysed by: FXIIa [extracellular region], serine-type endopeptidase activity (EC 3.4.21.-)
Factor XI, bound to the cell surface, is converted to activated factor XI (factor XIa). Chemically, this reaction involves the cleavage of a single peptide bond in each subunit of the factor XI homodimer; intra- and inter-chain disulfide bonds hold the resulting four polypeptides together (Bouma BN and Griffin JH 1977; Kurachi K and Davie EW 1977; McMullen BA et al. 1991). In the body, this reaction occurs on the surfaces of activated platelets, where factor IX (FIX) binds to the glycoprotein GPIb:IX:V receptor complex (Greengard JS et al. 1986; Baird TR and Walsh PN 2002; Baglia FA et al., 2004; Reitsma SE et al. 2021). When this reaction occurs as a step in the contact activation pathway, it is catalyzed by activated factor XIIa (Kurachi K and Davie EW 1977; Cheng Q et al., 2010), which is generated either through proteolytic cleavage by plasma kallikrein formed on endothelial cell surfaces (Schmaier AH, 2004; Shariat-Madar Z et al., 2002, 2004) or via FXII autoactivation upon binding of FXII to polyanionic surfaces, including platelet-released polyphosphates (Müller F et al., 2009; Engel R et al., 2014).
Where:
  factor XI:GPIb-IX-V complex = complex of GPIb-IX-V, factor XI
  factor XIa:GPIb:GPIX:GPV complex = complex of GPIb-IX-V, factor XIa
PMID: 3017409, 11830581, 12167623, 14996700, 893417, 15317813, 33471623, 20005807, 1998667, 14691562, 25039405, 20634381, 588558
Follows, from another pathway: factor XI + platelet glycoprotein (GP) Ib:IX:V complex -> factor XI:platelet glycoprotein (GP) Ib:IX:V complex (in Amplification and propagation of coagulation cascade); factor XII -> factor XIIa (autocatalysis on polyanionic molecules) (in FXIIa activates plasma kallikrein-kinin system); FXII activation (in FXIIa activates plasma kallikrein-kinin system); KLKB1:KNG1:(C1QBP,C1QBP:KRT1, PLAUR:KRT1):FXII -> FXIIa + KLKB1:KNG1:(C1QBP, C1QBP:KRT1, PLAUR:KRT1) (in FXIIa activates plasma kallikrein-kinin system); kallikrein:KNG1:(C1QBP,C1QBP:KRT1, PLAUR:KRT1):FXII -> FXIIa + kallikrein:KNG1:(C1QBP, C1QBP:KRT1, PLAUR:KRT1) (in FXIIa activates plasma kallikrein-kinin system)
Followed by: step 5
Leads on, in another pathway, to: factor XIa binds PAI-1 (in Regulation of clotting cascade); activation of factor IX (factor XIa catalyst) (in Amplification and propagation of coagulation cascade); factor XIa binds C1 Inh (in Regulation of clotting cascade); factor XIa binds PN2 (in Regulation of clotting cascade)

(5) activation of factor IX (kallikrein catalyst)
Equation: 12xCbxE-3D-F9(47-461) => factor IXa + F9(192-226)
Location: extracellular region
Catalysed by: Plasma kallikrein, serine-type endopeptidase activity (EC 3.4.21.-)
Activation of FIX involves the cleavage of two peptide bonds: at Arg191 (R191-A192, the α-cleavage) and at Arg226 (R226-V227, the β-cleavage), releasing an activation peptide (A192-R226). The activation peptide has no known function. Activated FIXa consists of an N-terminal light chain (47-191) and a C-terminal heavy chain (227-461), which are linked by a disulfide bond between Cys178 and Cys335 (Di Scipio RG et al., 1978; Zögg T & Brandstetter H, 2009).
FIX can be cleaved by tissue factor (TF)-bound factor VIIa (FVIIa) during the initiation phase of coagulation and by FXIa during the amplification phase (Komiyama Y et al., 1990; Gailani D et al., 2014). Additionally, plasma kallikrein (PKa) can cleave FIX during the FXIIa-mediated activation of the kallikrein-kinin system (Visser M et al., 2020; Noubouossie DF et al., 2020; Kearney KJ et al., 2021). FXI and prekallikrein (PK) share high sequence homology due to gene duplication (Ponczek MB et al., 2020). Both proteins circulate bound to high-molecular-weight kininogen (HK) and can be activated by FXIIa (Cheng Q et al., 2010; Li C et al., 2023; Mohammed BM et al., 2024).
Despite their similarities, the mechanism of FIX activation by PKa differs from that of FXIa. Unlike FXIa, PKa activates FIX in a manner independent of calcium and phospholipids (Kearney KJ et al., 2021). Structural studies have revealed differences between PKa and FXIa that may influence their interactions with substrates (Li C et al., 2019). Although FXIa is more catalytically efficient than PKa in activating FIX, the higher plasma concentration of prekallikrein (PK) suggests that PKa could have a significant role under physiological conditions (Kearney KJ et al., 2021).
In vivo, PKa-mediated FIX activation has been observed in FXI-deficient mice following FXII activation by agents such as ellagic acid or polyphosphates (Visser M et al., 2020). Furthermore, PKa-mediated FIX activation may contribute to thrombin generation and clot formation in human pathologies involving FXII activation.
This Reactome event shows the PKa-catalyzed cleavage of FIX at Arg191 and Arg226.
Where:
  12xCbxE-3D-F9(47-461): with L-gamma-carboxyglutamic acid at 86, L-gamma-carboxyglutamic acid at 82, L-gamma-carboxyglutamic acid at 79, L-gamma-carboxyglutamic acid at 76, L-gamma-carboxyglutamic acid at 73, L-gamma-carboxyglutamic acid at 72, L-gamma-carboxyglutamic acid at 67, L-gamma-carboxyglutamic acid at 66, L-gamma-carboxyglutamic acid at 63, L-gamma-carboxyglutamic acid at 61, L-gamma-carboxyglutamic acid at 54, L-gamma-carboxyglutamic acid at 53, (2S,3R)-3-hydroxyaspartic acid at 110
  factor IXa = complex of HC-C335-F9(227-461), 12xCbxE-3D-HC-C178-F9(47-191)
  HC-C335-F9(227-461): with L-cystine (cross-link) at 335
  12xCbxE-3D-HC-C178-F9(47-191): with L-gamma-carboxyglutamic acid at 86, L-gamma-carboxyglutamic acid at 82, L-gamma-carboxyglutamic acid at 79, L-gamma-carboxyglutamic acid at 76, L-gamma-carboxyglutamic acid at 73, L-gamma-carboxyglutamic acid at 72, L-gamma-carboxyglutamic acid at 67, L-gamma-carboxyglutamic acid at 66, L-gamma-carboxyglutamic acid at 63, L-gamma-carboxyglutamic acid at 61, L-gamma-carboxyglutamic acid at 54, L-gamma-carboxyglutamic acid at 53, (2S,3R)-3-hydroxyaspartic acid at 110, L-cystine (cross-link) at 178
  Plasma kallikrein = complex of KLKB1(20-390), KLKB1(391-638)
PMID: 24759143, 31766871, 37813198, 659613, 20634381, 33351111, 31971571, 37068593, 30801944, 33397811, 20004170, 2248955
Follows, from another pathway: factor XI:platelet glycoprotein (GP) Ib:IX:V complex -> factor XIa:platelet glycoprotein (GP) Ib:IX:V complex (thrombin catalyst) (in Amplification and propagation of coagulation cascade); FIX is secreted (in Amplification and propagation of coagulation cascade)

Genes (9): F11, F12, F9, GP1BA, GP1BB, GP5, GP9, KLKB1, KNG1